LIMK1 (Homo sapiens): relations recorded in HumanCyc
These relations were computed from reaction records, so a cited paper may support only one of the underlying steps.

LIMK1 catalyses a step that follows the step catalysed by OGA [PMID 11788610].